# 50S ribosomal protein L15 (rplO, PA4244)

Organism: Pseudomonas aeruginosa PAO1
Location: Cytoplasmic
General function: cellular protein metabolic process, translation
Specific function: structural constituent of ribosome

## Gene Ontology
Component: ribosome; intracellular
Function: structural constituent of ribosome
Process: cellular protein metabolic process; translation